3,3'-thiodipropanoate degradation (MetaCyc pathway)

4 reactions in ModelSEED biochemistry, ordered through shared intermediates.

1. H2O + 3,3'-thiodipropanoate <=> Hydracrylic acid + 3-mercaptopropanoic acid
  unnamed reaction, rxn44337
2. O2 + 3-mercaptopropanoic acid => H+ + 3-sulfinopropanoate
  unnamed reaction, rxn46795
3. H+ + ACYL-COA + 3-sulfinopropanoate <=> Carboxylates + 3-sulfinopropanoyl-CoA
  unnamed reaction, rxn46931
4. H2O + 3-sulfinopropanoyl-CoA => Sulfite + Propionyl-CoA
  unnamed reaction, rxn44108; EC 3.13.1.4

Classes: Sulfur Compound Metabolism; Inorganic Nutrient Metabolism; Degradation/Utilization/Assimilation